Tricin Biosynthesis and Bioengineering
Tricin Biosynthesis and Bioengineering. Pui Ying Lam, et al. Front Plant Sci. 2021;12:733198. PMC8426635, F5

Current understanding on tricin biosynthetic pathway in grasses. FNSII, flavone synthase II; A3'H/C5'H, apigenin 3'-hydroxylase/chrysoeriol 5'-hydroxylase; F3'H, flavonoid 3'-hydroxylase; FOMT, flavonoid O-methyltransferase; COMT, caffeic acid O-methyltransferases; and CAldOMT, 5-hydroxyconiferaldehyde O-methyltransferase. In green: general phenylpropanoid pathway. In purple: flavonoid biosynthetic pathways. Dotted arrows: originally proposed tricin biosynthetic pathway.
